Curated lipid reactions of one Mus musculus enzyme (SwissLipids):

1. phosphate + oxaloacetate + acetyl-CoA + ADP <= CoA + citrate + ATP (RHEA:21162)

The entry described above is Acly (ATP-citrate synthase, Q91V92), Mus musculus.